Pathway: ubiquinone biosynthesis
Organism: Azotobacter chroococcum mcd 1

Class: Cofactor biosynthesis

Regulator: Probable protein kinase UbiB, gene ubiB, UniProt Q43924, EC 2.7.-.-
  Location: Cell inner membrane; Multi-pass membrane protein
  Function: Is probably a protein kinase regulator of UbiI activity which is involved in aerobic coenzyme Q (ubiquinone) biosynthesis.
